a cis,cis-delta11,23-3-hydroxyC42:2-[acp] (cpd28389) in ModelSEED biochemistry

formula C56H104N3O10PR2S, charge 0; SMILES *[NH2+][C@@H](COP(=O)([O-])OCC(C)(C)[C@@H](O)C(=O)NCCC(=O)NCCSC(=O)C[C@H](O)CCCCCCC/C=C\CCCCCCCCCC/C=C\CCCCCCCCCCCCCCCCCC)C(*)=O

Synonyms: a cis,cis-delta 11,23-3-hydroxy C42:2-[acyl-carrier-protein]; cis-cis-D11-23-3-hydroxyC42-2-ACPs

MetaCyc cis-cis-D11-23-3-hydroxyC42-2-ACPs

Formed in:
- NADPH + H+ + a cis,cis-delta11,23-3-oxo-C42:2-[acp] <=> NADP + a cis,cis-delta11,23-3-hydroxyC42:2-[acp] (rxn26687, EC 1.1.1.100)
Consumed in:
- a cis,cis-delta11,23-3-hydroxyC42:2-[acp] <=> H2O + a trans-delta2-cis,cis-delta11,23-C42:3-[acp] (rxn26553)